# L-lysine cyclodeaminase
EC 4.3.1.28
Class: Lyases > Carbon-nitrogen lyases > Ammonia-lyases
Systematic name: L-lysine ammonia-lyase (cyclizing; ammonia-forming)
Also called: rapL (gene name); fkbL (gene name); tubZ (gene name); visC (gene name)

## Reaction
- L-lysine = L-pipecolate + NH3

## Reactions in KEGG
- L-Lysine <=> L-Pipecolate + Ammonia (R10277)

## Substrates
- L-lysine

## Products
- L-pipecolate; NH3

## Comment
- Requires bound NAD+. The enzyme produces the non-proteinogenic amino acid L-pipecolate, which is incorporated into multiple secondary metabolite products, including rapamycin, tobulysin, virginiamycin and pristinamycin.

## Orthologs
- L-lysine cyclodeaminase (rapL, K20500)

## History
- EC 4.3.1.28 created 2012

## References
- Khaw LE et al. Mutational biosynthesis of novel rapamycins by a strain of Streptomyces hygroscopicus NRRL 5491 disrupted in rapL, encoding a putative lysine cyclodeaminase. J Bacteriol 180:809-14 (1998) PMID:9473033
- Gatto GJ Jr et al. Biosynthesis of pipecolic acid by RapL, a lysine cyclodeaminase encoded in the rapamycin gene cluster. J Am Chem Soc 128:3838-47 (2006) PMID:16536560
- Tsotsou GE and Barbirato F. Biochemical characterisation of recombinant Streptomyces pristinaespiralis L-lysine cyclodeaminase. Biochimie 89:591-604 (2007) PMID:17291665
